Automatic matches of the figure's words to Homo sapiens gene names (unchecked): CD80, CD86, TIGIT, CCL1, CCR8, CCL17, CCL22, CCR4, CXCL10, CXCL9, CXCR3, LAG3, CD28, FOXP3, MTOR

Caption: Various genes expressed by Tregs and their surface molecules. In Tregs, FoxP3 is the key transcription factor that maintains their regulatory function. The expression of FoxP3 is closely related to the function of Tregs. The recognition of antigens by the T-cell receptor (TCR) triggers signal transduction, activating NFAT, which works in conjunction with AP-1 or NF-κB to promote the expression of FoxP3. Concurrently, co-stimulatory molecules like CD28 activate the downstream PI3K/Akt signaling pathway, thereby affecting the mTOR pathway, which is crucial for the stable expression of FoxP3 and the function of Tregs. Additionally, the cytokine signal IL-2 promotes the expression of FoxP3 through the JAK/STAT pathway, particularly STAT5.Other surface molecules also play an important role in the development and function of Tregs
Paper: Regulatory T cells in immune checkpoint blockade antitumor therapy. An Zhang, et al. Mol Cancer. 2024;23(NA). PMC11545879, F2
Pathway figure: Various genes expressed by Tregs and their surface molecules
